Relations of Homo sapiens NOP14-AS1 in Comparative Toxicogenomics Database, through Pathway Commons

NOP14-AS1 is affected by 17beta-estradiol [PMID 31614463]; Arsenic [PMID 25304211]; Zinc deficiency [PMID 18356318]; aristolochic acid A [PMID 33212167]; benzo[a]pyrene [PMID 32234424]; butanal [PMID 26079696]; cisplatin [PMID 27392435]; dicrotophos [PMID 28302478]; doxorubicin [PMID 29803840]; sunitinib [PMID 31533062]; tris(2-butoxyethyl) phosphate [PMID 29024780]; valproic acid [PMID 29154799].